Organism: Homo sapiens

Receptors in cell-cell communication lists:
1. CCR7 (C-C chemokine receptor type 7): listed by Kirouac 2010

Ligand: CCL21 (6CKine)